Candidate Homo sapiens genes, from OCR of the figure and alias matching: DPT, UBE3B, CD200R1, GATM

Caption: A) GNN explainer outputs node and edge importance for each sample. We averaged these values across the same age groups used to show test set errors. After averaging, we excluded zero-importance nodes and low-importance edges, forming subnetworks of connected nodes. Here, we show one such subnetwork and a magnified version. The graph is annotated based on its trend of importance (increasing or decreasing) and methylation status (hypomethylatng or hypermethylating). See Importance analysis section for details. Additionally, we identified the genes of the CpG sites in the subnetwork. Based on whether they are hypo- or hypermethylating with age, we separated the genes and performed Enrichr analysis. B) Here, we show the pathway analysis for the genes that become hypermethylating with age. The analysis indicates that the Cardiac Muscle contraction pathway becomes hypermethylating with age, leading to reduced gene expression. C) We also identified the pathway of genes that become hypomethylating with age as Ovarian steroidogenesis pathway becomes hypomethylating, resulting in increased gene expression. These pathways in (B) and (C) also affect each other in the aging process which can be seen in (A)
Paper: GraphAge: Unleashing the power of graph neural network to decode epigenetic aging. Saleh Sakib Ahmed, et al. PNAS Nexus. 2025 Jun;4(6). PMC12203532, F5
Pathway figure: A) GNN explainer outputs node and edge importance for each sample
